One subsystem of Gautam2020-Metabolic network of Thermotoga sp. Strain RQ7 (BioModels BIOMD0000001092), a genome-scale metabolic model of Thermotoga sp. RQ7: 1 reaction.
The model assigns no subsystems; reactions are grouped by the KEGG pathway of their KEGG reaction, so a group may be only a fragment of its pathway.

reaction | equation | compartment | EC | gene rule | PMID
Lysine decarboxylase | H + L-Lysine → 1,5-Diaminopentane + CO2 | cytosol | 4.1.1.18 | - | -

Subsystem: Lysine degradation